Relations of Homo sapiens ATP11A in Comparative Toxicogenomics Database, through Pathway Commons
Pathway Commons computed the links between genes from records about chemicals. Many just mean that two genes share a chemical or a treatment in the cited papers.

ATP11A has its state changed by AQP7 [PMID 11972053, 32406909]; AQP9 [PMID 11972053, 19341753, 32406909]; AS3MT [PMID 28537708, 32406909]; CTSL [PMID 23968587, 32406909]; GSTO1 [PMID 16930657, 32406909]; PNP [PMID 12928150, 19248796, 32406909]; SLCO1B1 [PMID 16479312, 32406909].
ATP11A is affected by 17beta-estradiol [PMID 20823114, 23019147, 31614463]; 2,3,7,8-tetrachlorodibenzodioxine [PMID 19770486, 20106945, 21632981, 26238291, 34747641]; 4,4'-sulfonyldiphenol [PMID 31601247]; Arsenic [PMID 25304211]; FR900359 [PMID 37730182]; Lactic Acid [PMID 30851411]; N(alpha)-methyl-L-tryptophan [PMID 31054353]; acrylamide [PMID 32763439]; aflatoxin B1 [PMID 30157460]; all-trans-retinoic acid [PMID 23724009]; aristolochic acid A [PMID 33212167]; arsenite(3-) [PMID 32406909]; benzo[a]pyrene [PMID 20064835, 27901495, 30157460]; benzo[a]pyrene diol epoxide I [PMID 19150397]; benzo[e]pyrene [PMID 30157460]; bisphenol A [PMID 31601247]; bucladesine [PMID 20823114]; cinnamaldehyde [PMID 19524605]; cisplatin [PMID 27594783]; cyclosporin A [PMID 25562108]; dicrotophos [PMID 28302478]; doxorubicin [PMID 29803840]; fulvestrant [PMID 31601247]; hydrogen peroxide [PMID 18951874]; ivermectin [PMID 32959892].
ATP11A is affected by medroxyprogesterone acetate [PMID 20823114]; methapyrilene [PMID 30157460]; methyl methanesulfonate [PMID 23649840]; nickel sulfate [PMID 22714537]; ozone [PMID 35430440, 35835166]; paracetamol [PMID 21420995, 29067470, 33387578]; urethane [PMID 28818685]; valproic acid [PMID 28001369]; vorinostat [PMID 27188386].
ATP11A is in a complex with G3BP1.